OR5AN1 (Homo sapiens): relations recorded in Comparative Toxicogenomics Database
This database curates links between chemicals and genes. Its gene-to-gene pairs are inferred by rule, often only because both genes are linked to the same chemical, so the cited papers may not show a direct effect.

OR5AN1 is affected by CGP 52608 [PMID 28238834]; bisphenol A [PMID 31601247]; cadmium atom [PMID 24376830].
OR5AN1 is in a complex with RORA.